Regulon: xre regulon
Species: Bacillus subtilis 168
Database: CoryneRegNet 7
Regulator gene: BSU_12510, phage PBSX transcriptional regulator

Targets (2):
Operon starting at BSU_12520
  - xkdB (BSU_12520), phage PBSX; conserved hypothetical protein: site GATGATACAGAATGTATCGTTTAT and CATCCGATACAAAATGTATCAAAAAAGA, experimental (DBTBS), PMID 8083175
- xre (BSU_12510), phage PBSX transcriptional regulator: site ATTTTTGATACTTTTTTTATCATAACTT and ATTTTGATACATTTTGTATCTATAA, experimental (DBTBS), PMID 8083175
